A compound

Properties:
  Formula: C3H6N2O4
  Exact mass: 134.0328
  Mol weight: 134.09

Reactions:
  this compound + H2O <=> Glyoxylate + 2 Ammonia + CO2 (R00469, EC 3.5.1.116)
  this compound <=> Glyoxylate + Urea (R00776, EC 4.3.2.3)
  Allantoate + H2O <=> this compound + Urea (R02422, EC 3.5.3.4)
  this compound + NAD+ <=> Oxalureate + NADH + H+ (R02935, EC 1.1.1.154, 1.1.1.350)
  this compound + NADP+ <=> Oxalureate + NADPH + H+ (R02936, EC 1.1.1.154)
  (S)-Ureidoglycine + H2O <=> this compound + Ammonia (R05554, EC 3.5.3.26)

Pathways:
  Purine metabolism (map00230)
  Metabolic pathways (map01100)
  Microbial metabolism in diverse environments (map01120)

Name of this compound: (S)-Ureidoglycolate
KEGG compound C00603
Also called: (-)-Ureidoglycolate

Cross-references:
  PubChem: 3878
  KNApSAcK: C00007466
  PDB-CCD: UGC[PDBj]
  NIKKAJI: J1.344.912K
